Curated chemical-gene interactions, Comparative Toxicogenomics Database
Organism: Mus musculus

Interactions in context:
- the compound inhibits the reaction [[JUN protein binds to FOS protein] which binds to IL2 promoter] (PMID 10670588)
- the compound results in decreased expression of and affects the localization of FOS protein (PMID 10670588)
- the compound inhibits the reaction [[Ionomycin co-treated with Tetradecanoylphorbol Acetate] results in increased expression of IL2 mRNA] (PMID 8662742)
- the compound inhibits the reaction [[Ionomycin co-treated with Tetradecanoylphorbol Acetate] results in increased secretion of IL2 protein] (PMID 8662742)
- the compound promotes the reaction [Tetradecanoylphorbol Acetate results in increased expression of IL2 mRNA] (PMID 11809870)
- the compound promotes the reaction [Tetradecanoylphorbol Acetate results in increased secretion of IL2 protein] (PMID 11809870)
- KN 93 inhibits the reaction [the compound promotes the reaction [Tetradecanoylphorbol Acetate results in increased secretion of IL2 protein]] (PMID 11809870)
- the compound results in decreased expression of and affects the localization of JUN protein (PMID 10670588)
- the compound inhibits the reaction [lipopolysaccharide, E coli O55-B5 results in increased phosphorylation of and results in increased activity of STAT1 protein] (PMID 19910459)

Effects on cell and tissue processes:
- the compound inhibits the reaction [[Iodoacetic Acid affects ATP metabolic process] which results in decreased abundance of Adenosine Triphosphate], in Hippocampus, Neurons, Cell Line (PMID 31104297)
- the compound inhibits the reaction [Acetic Acid results in increased behavioral response to acetic acid induced pain], in Peritoneal Cavity (PMID 19679411)
- Rimonabant inhibits the reaction [the compound inhibits the reaction [Acetic Acid results in increased behavioral response to acetic acid induced pain]], in Peritoneal Cavity (PMID 19679411)
- the compound inhibits the reaction [Glutamic Acid results in increased ferroptosis], in Hippocampus, Neurons, Cell Line (PMID 31104297)

Compound: Cannabinol (MeSH D002187)
